# KdgR regulon

Organism: Bacteroides vulgatus ATCC 8482
Source: RegPrecise 3
Regulator type: Transcription factor
Regulation mode: repressor
Size: 11 genes in 4 operons
Method: comparative genomics reconstruction; positions are relative to the first gene's start codon

Regulated operons:
Operon kdgR-uxaA
  Sites: TCCGTGTGCGTGCACAAA at -116 (score 5.4); AGTGTGCACGAGCACAAT at -33 (score 5.5)
  kdgR (BVU_3054): Predicted transcriptional regulator for altronate catabolism, LacI family
  uxaA (BVU_3053): Altronate hydrolase (EC 4.2.1.7)
Operon susC_Kdg-susD_Kdg-BVU_1118-PF09492
  Site: TTTGTGTGCGTACACGGA at -181 (score 5.4)
  susC_Kdg (BVU_1120): TonB-dependent outer membrane transporter of pectin oligosaccharides
  susD_Kdg (BVU_1119): Outer membrane polysaccharide binding protein for pectin oligosaccharides
  BVU_1118: hypothetical secreted protein
  PF09492 (BVU_1116): Pectate lyase, secreted
Operon sgcC-kduI2-hexT
  Sites: TTCGTGTGCGAAAACGGT at -181 (score 4.5); TTTGTGCACGATAACGAT at -159 (score 4.5)
  sgcC (BVU_1796): putative phosphotransferase enzyme II, C component
  kduI2 (BVU_1795): 4-deoxy-L-threo-5-hexosulose-uronate ketol-isomerase (EC 5.3.1.17)
  hexT (BVU_1794): Hexuronate transporter
Operon kdgK-kdgA
  Sites: ATTGTGCTCGTGCACACT at -228 (score 5.5); TTTGTGCACGCACACGGA at -145 (score 5.4)
  kdgK (BVU_3055): 2-dehydro-3-deoxygluconate kinase (EC 2.7.1.45)
  kdgA (BVU_3056): 2-dehydro-3-deoxyphosphogluconate aldolase (EC 4.1.2.14)

Biological process: Glucuronate utilization; Galacturonate utilization
Effector: 2-keto-3-deoxygluconate
Regulator family: LacI
Regulator locus tag: BVU_3054
Regulog: KdgR - Bacteroidaceae
